# DDOST
Organism: Homo sapiens
Identifier: P39656
Protein name: Dolichyl-diphosphooligosaccharide--protein glycosyltransferase 48 kDa subunit

Regulation collected from pathway and interaction resources:
Signalling regulators without a cited paper, each activates DDOST: SEC11A, SEC11C, SPCS1, SPCS2, SPCS3, SRPRA, SRPRB [Wang]
ETS1 (Protein C-ets-1) regulates transcription of DDOST [JASPAR, PAZAR, DoRothEA confidence C; PMID 20019798]
FOXP3 (Forkhead box protein P3) regulates transcription of DDOST [HTRIdb; PMID 20554955]
Binding partners, no direction known: PGRMC1 [HINT, SPIKE; PMID 17353931, 35271311, 17145710]; RPN1 [HINT, SPIKE, Wang; PMID 31831667, 35271311, 36697828, 38670073, 16713569]; RPN2 [HINT, Wang; PMID 31831667, 33961781, 35271311, 36697828, 38670073]

Intercellular roles and location: intracellular, transmembrane, transmembrane predicted